Kinetic measurements of one enzymatic reaction
Equus caballus: aldehyde dehydrogenase (NAD+) (EC 1.2.1.3), ALDH2 (P12762). Source: Horse liver aldehyde dehydrogenase. Purification and characterization of two isozymes (PMID 1244351).
  forward direction; tissue liver; rate law Michaelis-Menten; recombinant; pH 7, 25 °C; Km(Formaldehyde) 0.00094 M, concentration(Formaldehyde) 0.001 M, concentration(NAD+) 0.001 M, Vmax 1.733e-06 mol s^-1 g^-1
  forward direction; tissue liver; rate law Michaelis-Menten; recombinant; pH 7, 25 °C; Vmax 9.333e-06 mol s^-1 g^-1, Km(Formaldehyde) 0.00027 M, concentration(Formaldehyde) 0.001 M, concentration(NAD+) 0.001 M
Escherichia coli: aminobutyraldehyde dehydrogenase (EC 1.2.1.19), patD (P77674). Source: Crystal structure and kinetics identify Escherichia coli YdcW gene product as a medium-chain aldehyde dehydrogenase (PMID 15381418).
  forward direction; recombinant; pH 7.7, 22 °C; Km(Formaldehyde) 0.0038 ± 0.0009 M, concentration(unknown compound) 5e-07 to 1e-06 M, concentration(NAD+) 0.0005 M, concentration(Formaldehyde) 0 to 0.1 M, Vmax 0.01667 ± 0.001667 s^-1, Vmax/Km(Formaldehyde) 5 M^-1 s^-1
Homo sapiens: aldehyde dehydrogenase (NAD+) (EC 1.2.1.3), ALDH1A1 (P00352). Source: Human aldehyde dehydrogenase. Activity with aldehyde metabolites of monoamines, diamines, and polyamines (PMID 2071588).
  forward direction; tissue liver; rate law Michaelis-Menten; pH 7, 25 °C; kcat/Km(Formaldehyde) 0.01667 l g^-1 s^-1, concentration(NAD+) 0.0005 M, Km(Formaldehyde) 0.00033 M, kcat 7.667e-06 mol s^-1 g^-1
Homo sapiens: aldehyde dehydrogenase (NAD+) (EC 1.2.1.3), ALDH1A1 (P00352). Source: Daidzin: a potent, selective inhibitor of human mitochondrial aldehyde dehydrogenase (PMID 8433985).
  forward direction; tissue liver; inhibited by Daidzin; rate law Competitive inhibition; pH 9.5, 25 °C; concentration(unknown compound) 5e-09 M, Km(Formaldehyde) 0.0092 M, Ki(Daidzin) 2e-05 M, concentration(NAD+) 0.003 M, concentration(Daidzin) 0 to 2e-05 M
  forward direction; tissue liver; inhibited by Ononin; rate law Competitive inhibition; pH 9.5, 25 °C; concentration(Ononin) 0 to 2e-05 M, Km(Formaldehyde) 0.0092 M, concentration(unknown compound) 5e-09 M, Ki(Ononin) 1.1e-05 M, concentration(NAD+) 0.003 M
Homo sapiens: aldehyde dehydrogenase (NAD+) (EC 1.2.1.3), ALDH2 (P05091). Source: Daidzin: a potent, selective inhibitor of human mitochondrial aldehyde dehydrogenase (PMID 8433985).
  forward direction; tissue liver; inhibited by Daidzin; rate law Competitive inhibition; pH 9.5, 25 °C; concentration(NAD+) 0.003 M, concentration(unknown compound) 5e-09 M, Ki(Daidzin) 4e-08 M, concentration(Daidzin) 0 to 2e-05 M, Km(Formaldehyde) 0.0006 M
  forward direction; tissue liver; inhibited by Ononin; rate law Competitive inhibition; pH 9.5, 25 °C; concentration(NAD+) 0.003 M, concentration(unknown compound) 5e-09 M, Ki(Ononin) 1.4e-05 M, concentration(Ononin) 0 to 2e-05 M, Km(Formaldehyde) 0.0006 M
Homo sapiens: aldehyde dehydrogenase (NAD+) (EC 1.2.1.3), ALDH2 (P05091). Source: Kinetics and Specificity of Human Liver Aldehyde Dehydrogenases toward Aliphatic, Aromatic, and Fused Polycyclic Aldehydes (PMID 8605195).
  forward direction; tissue liver; pH 9.5, 25 °C; Km(Formaldehyde) 0.00032 ± 8e-05 M, kcat 67.5 ± 8.333 s^-1
Homo sapiens: aldehyde dehydrogenase (NAD+) (EC 1.2.1.3), ALDH9A1 (P49189). Source: Human aldehyde dehydrogenase. Activity with aldehyde metabolites of monoamines, diamines, and polyamines (PMID 2071588).
  forward direction; tissue liver; rate law Michaelis-Menten; pH 7, 25 °C; kcat/Km(Formaldehyde) 0.01667 l g^-1 s^-1, concentration(NAD+) 0.0005 M, Km(Formaldehyde) 0.00041 ± 5.8e-05 M, kcat 3.167e-06 ± 6.667e-07 mol s^-1 g^-1
Mesocricetus auratus: aldehyde dehydrogenase (NAD+) (EC 1.2.1.3), ALDH2 (P81178). Source: Biogenic aldehyde(s) derived from the action of monoamine oxidase may mediate the antidipsotropic effect of daidzin (PMID 11306106).
  forward direction; tissue liver; inhibited by Daidzin
  forward direction; tissue liver; inhibited by Hexzein
  forward direction; tissue liver; inhibited by Hepzein
  forward direction; tissue liver; inhibited by Deczein
  forward direction; tissue liver; inhibited by Daidzein-7-O-[omega-carboxydecyl] ether
  forward direction; tissue liver; inhibited by 7-O-omega-Bromopropyl-daidzein
  forward direction; tissue liver; inhibited by 7-O-4-Bromobutyl-daidzein
  forward direction; tissue liver; inhibited by 7-O-4-Bromohexyl-daidzein
  forward direction; tissue liver; inhibited by 7-O-2-(1,3-Dioxanyl)ethyl-daidzein
  forward direction; tissue liver; inhibited by 7-O-Allyl-daidzein
  forward direction; tissue liver; inhibited by 7-O-(2,3-Dihydroxypropyl)-daidzein
  forward direction; tissue liver; inhibited by 7-O-Ethyl-daidzein
Mus musculus: aldehyde dehydrogenase (NAD+) (EC 1.2.1.3). Source: Mouse mitochondrial aldehyde dehydrogenase isozymes: purification and molecular properties (PMID 3996732).
  forward direction; tissue liver; rate law Michaelis-Menten; pH 7.25, 30 °C; Km(Formaldehyde) 0.0153 M, concentration(NAD+) 0.001 M
Rattus norvegicus: aldehyde dehydrogenase (NAD+) (EC 1.2.1.3). Source: Rat liver aldehyde dehydrogenase. I. Isolation and characterization of four high Km normal liver isozymes (PMID 6480593).
  forward direction; tissue liver; Vmax 7.333e-07 mol s^-1 g^-1, concentration(Formaldehyde) 0.005 M, concentration(NAD+) 0.001 M
  forward direction; tissue liver; Vmax 7.667e-07 mol s^-1 g^-1, concentration(Formaldehyde) 0.005 M, concentration(NAD+) 0.001 M
  forward direction; tissue liver; concentration(NAD+) 0.001 M, concentration(Formaldehyde) 0.005 M, Vmax 9.5e-07 mol s^-1 g^-1
  forward direction; tissue liver; Vmax 3.317e-06 mol s^-1 g^-1, concentration(Formaldehyde) 0.005 M, concentration(NAD+) 0.001 M
Rattus norvegicus: aldehyde dehydrogenase (NAD+) (EC 1.2.1.3), Aldh2 (P11884). Source: Inhibition of the low-Km mitochondrial aldehyde dehydrogenase by diethyl maleate and phorone in vivo and in vitro. Implications for formaldehyde metabolism (PMID 3827870).
  forward direction; tissue liver; rate law Michaelis-Menten; pH 7.4, 37 °C; concentration(Formaldehyde) 0.0001 to 0.004 M, Km(Formaldehyde) 0.0015 M, Vmax 2.9e-07 mol s^-1 g^-1
  forward direction; tissue liver; inhibited by Diethyl maleate; rate law Mixed inhibition; pH 7.4, 37 °C; Vmax 1.717e-07 mol s^-1 g^-1, Km(Formaldehyde) 0.0031 M, concentration(Diethyl maleate) 0.001 M, concentration(Formaldehyde) 0.0004 to 0.004 M
  forward direction; tissue liver; inhibited by Phorone; rate law Inhibition; pH 7.4, 37 °C; concentration(Formaldehyde) 0.0006 to 0.004 M, Km(Formaldehyde) 0.0041 M, concentration(Phorone) 0.001 M, Vmax 1.2e-07 mol s^-1 g^-1
Rattus norvegicus: aldehyde dehydrogenase (NAD+) (EC 1.2.1.3), Aldh1a1 (P51647). Source: Involvement of serine 74 in the enzyme-coenzyme interaction of rat liver mitochondrial aldehyde dehydrogenase (PMID 8043582).
  forward direction; tissue liver; rate law Michaelis-Menten; recombinant; pH 7.4, 25 °C; Vmax/Km(Formaldehyde) 0.13 l g^-1 s^-1, Km(Formaldehyde) 0.000178 M, Vmax 2.267e-05 mol s^-1 g^-1
  forward direction; tissue liver; Km(Formaldehyde) 0.0007 M, Vmax/Km(Formaldehyde) 0.0001667 l g^-1 s^-1, Vmax 1.167e-07 mol s^-1 g^-1
Saccharomyces cerevisiae: aldehyde dehydrogenase [NAD(P)+] (EC 1.2.1.5).
  forward direction; pH 8, 25 °C; concentration(NAD+) 0.001 M, concentration(K+) 0.2 M, Km(Formaldehyde) 0.0007 M

Reaction: NAD+ + H2O + Formaldehyde <-> NADH + H+ + Formate (SABIO-RK)